iodosulfuron
Homo sapiens, Comparative Toxicogenomics Database, MeSH C474738

Interactions in context:
- iodosulfuron analog promotes the reaction [Tetrachlorodibenzodioxin results in increased activity of AHR protein] (PMID 25684042)
